# APBB1IP-PFN1 complex

Organism: Homo sapiens
Source: CORUM
Cell line: Jurkat T cells, HEK293 cells
Purification: two hybrid
Reference: PMID 15469846

RIAM interacts with Profilin and Ena/VASP proteins, molecules that regulate actin dynamics.

Subunits (2):
- PFN1 (profilin 1): Profilin-1
- APBB1IP (amyloid beta precursor protein binding family B member 1 interacting protein): Amyloid beta A4 precursor protein-binding family B member 1-interacting protein

Synonyms: RIAM-profilin complex
Functions: cell adhesion; actin cytoskeleton organization
